Gene cluster studied by experiment.
Organism: Vibrio pelagius WXL662
Genome: NZ_CP090616.1, 203954-225503
Loci: LZI70_20365-LZI70_20445
Evidence: recombinant protein expression, qRT-PCR
PMID: 36409133

Genes in order:

LZI70_RS20395, 5-700 (+): pirin family protein
LZI70_RS20400, 1023-3059 (-): CAZyme, PL17_1
LZI70_RS20405 (uxaC), 3056-4489 (-): glucuronate isomerase
LZI70_RS20410, 4619-6385 (-): transporter, TC 2.A.21.3.11
LZI70_RS20415, 6909-8675 (+): transporter, TC 2.A.21.3.11
LZI70_RS20420, 8784-10778 (+): transporter, TC 4.D.1.1.7
LZI70_RS20425, 10981-12162 (+): CAZyme, PL38
LZI70_RS20430, 12178-12852 (+): transporter, TC 1.B.35.1.4
LZI70_RS20435, 12925-14496 (+): transporter, TC 1.B.52.2.1
LZI70_RS20440, 14525-15247 (-): exonuclease domain-containing protein
LZI70_RS20445, 15249-17117 (-): signal transduction protein, cNMP_binding,CBS
LZI70_RS20450, 17203-17985 (-): transcription factor, HTH_5,DBD-SUPERFAMILY + 0040266
LZI70_RS20455 (kduD), 18245-19006 (+): 2-dehydro-3-deoxy-D-gluconate 5-dehydrogenase KduD
LZI70_RS20460, 19059-19619 (+): YgjV family protein
LZI70_RS20465, 19589-19909 (+): signal transduction protein, AraC_binding
LZI70_RS20470, 19972-20607 (+): RpiB/LacA/LacB family sugar-phosphate isomerase
LZI70_RS20475, 20918-21541 (-): bifunctional 4-hydroxy-2-oxoglutarate aldolase/2-dehydro-3-deoxy-phosphogluconate aldolase

This is Alginate degradation locus of Vibrio pelagius WXL662 (PUL0693).